ALDH4A1 (Homo sapiens): relations recorded in KEGG
Pathway Commons derived these pairs by rule from the database's reactions. Any PMIDs belong to those reactions, and may not test the pair.

ALDH4A1 catalyses a step that follows the step catalysed by GGH; OPLAH.